Caption: dhSph, dihydrosphingosine; CerS, ceramide synthases; OH-Cer, α-hydroxy-ceramide; Sld8, Δ8 desaturase; OH-Δ8-Cer, α-hydroxy-Δ8-ceramide; Smt1, C9-methyl transferase; OH-Δ8, 9-Me-Cer, α-hydroxy-Δ8, 9-methylceramide; Gcs1, glucosylceramide synthase 1; OH-Δ8, 9-Me-GlcCer, α-hydroxy-Δ8, 9-methyl-glucosylceramide; phSph, phytosphingosine; PhytoCerS, phytoceramide synthases; phCer, phytoceramide; Ipc1, inositol-phosphoryl ceramide synthase 1; Csg1, mannosyl phosphorylinositol ceramide synthase regulatory protein; Sur1, mannosyl phosphorylinositol ceramide synthase; Ipt1, inositol phosphotransferase 1; IPC, inositol phosphoryl ceramide.
Paper: Correction: Synthesis and Biological Properties of Fungal Glucosylceramide. Maurizio Del Poeta, et al. PLoS Pathog. 2015 May;11(5):e1004886. PMC4440777, F2
Pathway figure: Correction: Synthesis and Biological Properties of Fungal Glucosylceramide
